MNXR165058: (hydroxymethyl)phosphonate dioxygenase

Reaction: 2 H(+) (MNXM1) + acetate (MNXM26) + phosphate (MNXM9) = O2 (MNXM735438) + (1R)-(1-hydroxyethyl)phosphonate (MNXM819489)
Mass and charge balanced.
Compounds:
- H(+) (MNXM1; mnx:PROTON), H, charge 1, SMILES [H+]
- acetate (MNXM26; chebi:30089), C2H3O2, charge -1, SMILES CC(=O)[O-]
- phosphate (MNXM9; chebi:43474), HO4P, charge -2, SMILES [H]OP(=O)([O-])[O-]
- O2 (MNXM735438; chebi:15379), O2, charge 0, SMILES O=O
- (1R)-(1-hydroxyethyl)phosphonate (MNXM819489; chebi:194177), C2H6O4P, charge -1, SMILES C[C@H](O)P(=O)([O-])O
EC numbers: 1.13.11.89 ((hydroxymethyl)phosphonate dioxygenase)

The same reaction in each source database:
- MetaCyc RXN-20742: (R)-(1-hydroxyethyl)phosphonate + dioxygen => acetate + phosphate + 2 H+
- Rhea 75123: (1R)-(1-hydroxyethyl)phosphonate + O2 = acetate + phosphate + 2 H(+)
